MNXR156666: L-Ala-gamma-D-Glu-L-lys-D-Ala (Extracellular) exchange

Reaction: L-Ala-gamma-D-Glu-L-lys-D-Ala (Extracellular) (MNXM1092526) [side 1] = L-Ala-gamma-D-Glu-L-lys-D-Ala (Extracellular) (MNXM1092526) [side 2]
Mass and charge balanced. Transport between compartments.
Compounds:
- L-Ala-gamma-D-Glu-L-lys-D-Ala (Extracellular) (MNXM1092526; biggM:aglaa)

The same reaction in each source database:
- BiGG EX_aglaa_e (L-Ala-gamma-D-Glu-L-lys-D-Ala (Extracellular) exchange): L-Ala-gamma-D-Glu-L-lys-D-Ala (Extracellular) [model boundary] = L-Ala-gamma-D-Glu-L-lys-D-Ala (Extracellular) [extracellular]
